Text mining of the figure suggests these Caenorhabditis elegans genes: lag-2, dbl-1, daf-4, sma-6, lin-12, apx-1, dsl-1, sma-9

Caption: A proposed model for how SMA-9 and the Sma/Mab TGFβ and LIN-12/Notch signaling pathways function in the M lineage in wild-type animals. Gray boxes represent cells of the M lineage. We propose that in the dorsal side of the M lineage, the Sma/Mab TGFβ signaling pathway is activated and promotes the SM cell fate. SMA-9 antagonizes this action, resulting in the formation of CCs. LIN-12 activity is restricted to the ventral M-derived cells by the activity of LAG-2, APX-1 and DSL-1, and it also promotes the SM cell fate. Although SMA-9 is present in the ventral cells, it does not antagonize LIN-12 function, due to either the lack of a SMA-9 co-factor(s) or the lack of binding sites in the promoters of LIN-12 target genes. At present, we do not know whether the Sma/Mab TGFβ and the LIN-12/Notch signaling pathways promote the SM fate by activating the SM fate determinant(s) or by activating a repressor(s) of the CC fate determinant(s).
Paper: Dorsoventral patterning of the C. elegans postembryonic mesoderm requires both LIN-12/Notch and TGF-beta signaling. Marisa L. Foehr, et al. Dev Biol. ;313(1):256-266. PMC2213558, Figure 5
Pathway figure: Dorsoventral patterning of the C. elegans postembryonic mesoderm requires both LIN-12/Notch and TGF-beta signaling
